# HPCAL4
Organism: Homo sapiens
Identifier: Q9UM19
Protein name: Hippocalcin-like protein 4

Regulation collected from pathway and interaction resources:
AR (Androgen receptor) regulates transcription of HPCAL4 [HTRIdb; PMID 20610535]
Binding partners, no direction known: DTX2 [HPRD, HuRI, IntAct, SPIKE; PMID 16189514, 25416956, 32296183, 16713569]; FAM131C [HuRI, IntAct; PMID 25416956, 32296183]; LITAF [HINT, HuRI, IntAct; PMID 33961781, 32296183]; SPRED1 [HuRI, IntAct; PMID 32296183, 32814053]; TSC22D3 [HPRD, SPIKE; PMID 16189514]

Intercellular roles and location: intracellular